Regulated entity: LRRC7
Type: protein
Organism: Homo sapiens
Identifier: Q96NW7
Protein name: Leucine-rich repeat-containing protein 7

Curated causal relations that act on it:
- CAMK2A (Calcium/calmodulin-dependent protein kinase type II subunit alpha) acts, with unknown effect, on LRRC7 by phosphorylation at Ser1439 (IQTKGQRsMDGYPEQ).
  Evidence (PMID 11160423): In contrast, phosphorylation of densin-180 by CaMKII at serine-1397 only slightly decreases its affinity for CaMKII. The specific interaction of densin-180 with holoenzymes of CaMKII containing only alpha-subunit and the increased affinity of CaMKII for densin-180 after autophosphorylation suggest that densin-180 may be involved in localization of activated CaMKII synthesized in dendrites.